ELMO1-AS1 (Homo sapiens): relations recorded in Comparative Toxicogenomics Database

ELMO1-AS1 is affected by acetochlor [PMID 34516295].